BICRA (glioma tumor suppressor candidate region gene 1)
Signalling relations curated in SPIKE. Organism: Homo sapiens.

Interacts with: SRC [PMID 17474147]; NCK1 [PMID 17474147]; CRK [PMID 17474147]; PLCG1 [PMID 17474147]; PIK3R1 [PMID 17474147]; NFYC (Y2H) [PMID 20936779]